glycolytic genes transcriptional activator GCR2
KEGG ortholog K21671
Symbol: GCR2

Functional classification
KEGG Orthology (KO) > Brite Hierarchies > Protein families: genetic information processing > Transcription factors
Transcription factors > Eukaryotic type > Basic leucine zipper (bZIP) > ZIP only

Genes in model organisms
Saccharomyces cerevisiae (budding yeast): GCR2

References
Uemura H and Jigami Y. Role of GCR2 in transcriptional activation of yeast glycolytic genes. Mol Cell Biol 12:3834-42 (1992) PMID:1508187
